GTP cyclohydrolase 1 (FOL2, YGR267C, UniProt P51601); also called GTP cyclohydrolase I, GTP-CH-I

Organism: Saccharomyces cerevisiae S288C
EC: 3.5.4.16
Location: Cytoplasmic
General function: Involved in GTP cyclohydrolase I activity
Specific function: GTP + H(2)O = formate + 2-amino-4-hydroxy-6- (erythro-1,2,3-trihydroxypropyl)-dihydropteridine triphosphate

Pathways:
tetrahydrofolate biosynthesis (PW002417); Folate biosynthesis (ec00790)

Metabolites:
Formic acid; GTP; 7,8-dihydroneopterin 3'-triphosphate; hydron; water

Gene Ontology:
Component: cell part; intracellular part; cytoplasm
Function: cyclohydrolase activity; GTP cyclohydrolase activity; GTP cyclohydrolase I activity; catalytic activity; hydrolase activity; hydrolase activity, acting on carbon-nitrogen (but not peptide) bonds; hydrolase activity, acting on carbon-nitrogen (but not peptide) bonds, in cyclic amidines
Process: folic acid and derivative biosynthetic process; tetrahydrofolate biosynthetic process; metabolic process; cellular metabolic process; cellular aromatic compound metabolic process; folic acid and derivative metabolic process

References:
PMID 8573145, PMID 9605509, PMID 9169869, PMID 17322287, PMID 7542887, PMID 14562106, PMID 17330950, PMID 17563356, PMID 18407956